Organism: Cryptosporidium hominis TU502
Source: Library of Apicomplexan Metabolic Pathways (LAMP)

Enzymes:
- Ribonucleotide di-P reductase; EC Number: 1.17.4.1; Gene id: Chro.60090
- Ribonucleotide reductase; EC Number: 1.17.4.1; Gene id: Chro.60230
- TRX reductase; EC Number: 1.8.1.9; Gene id: Chro.20464
- Thymidylate synthetase; EC Number: 2.1.1.45; Gene id: Chro.40506
- Uracil phosphoribosyltransferase; EC Number: 2.4.2.9; Gene id: Chro.10216
- Bifunctional uracil phosphoribosyltransferase/uridine kinase; EC Number: 2.4.2.9; 2.7.1.48; Gene id: Chro.80328
- Thymidine kinase; EC Number: 2.7.1.21; Gene id: Chro.50398
- Cytidylate kinase; EC Number: 2.7.4.14; Gene id: Missing in annotation
- Nucleoside-diphosphate kinase; EC Number: 2.7.4.6; Gene id: Chro.40219
- Nucleoside-diphosphate kinase; EC Number: 2.7.4.6; Gene id: Chro.50237
- dTMP kinase; EC Number: 2.7.4.9; Gene id: Chro.50490
- UTP-glucose-1-P uridylyltransferase; EC Number: 2.7.7.9; Gene id: Chro.40100
- UTP-glucose-1-P uridylyltransferase; EC Number: 2.7.7.9; Gene id: Chro.70213
- 5'-nucleotidase; EC Number: 3.1.3.5; Gene id: Chro.50026
- dCMP deaminase; EC Number: 3.5.4.12; Gene id: Chro.20294
- Nucleoside-triphosphate pyrophosphatase; EC Number: 3.6.1.19; Gene id: Chro.40472
- dUTP diphosphatase; EC Number: 3.6.1.23; Gene id: Chro.70577
- CTP synthase; EC Number: 6.3.4.2; Gene id: Chro.50211

This is the pathway Pyrimidine metabolism (salvage)

The apicomplexans Toxoplasma gondii and Plasmodium falciparum can synthesise pyrimidine de novo from aspartate and glutamine. The Cryptosporidium species cannot synthesise pyrimidines de novo and salvages it from host. T. gondii also possess the salvage mechanisms in addition to de novo synthesis, whereas P. falciparum does not possess salvaging ability. All the six enzymes leading to de novo biosynthesis of UMP present in P. falciparum and T. gondii are absent in Cryptosporidium species.
There are three important pyrimidine salvage enzymes in Cryptosporidia. They are thymidine kinase (TK), a monofunctional uracil phosphoribosyltransferase (UPRT) enzyme and a bifunctional UPRT-uridine kinase (UK) enzyme. Of these the bifunctional UPRT-UK and thymidine kinase enzymes are absent in T. gondii and Neospora caninum, whereas all three salvage enzymes are absent in P. falciparum. The enzyme CTP synthase is present in all apicomplexans and is the only enzyme involved in the conversion of uridine to cytidine nucleotides. The enzyme cytidine deaminase present in both P. falciparum and T. gondii is absent in Cryptosporidia. Another salvage enzyme dCMP deaminase present in T.gondii and absent in P. falciparum is also present in Cryptosporidia. Pyrimidine (uridine) phosphorylase present in Toxoplasma is absent in both Plasmodia and Cryptosporidia. There are biochemical evidences for the expression of active thymidine kinase and uridine kinase enzymes. The presence of active TK was confirmed in Cryptosporidium parvum with bromodeoxyuridine incorporation [1]. Pronounced effects in parasite development seen with nucleoside analogs such as cytosine-arabinoside suggests the activity of uridine kinase [2].

Sources and fates of metabolites:
- substrate Uridine/Cytidine, from Host
- product UTP/CTP, used in Transcription, Many metabolic pathways
- substrate Uracil, from Host
- product dTTP/dCTP, used in DNA replication
- substrate Thymidine, from Host
- substrate Glutamine, from Glutamate metabolism
- product Glutamate, used in Glutamate metabolism
- substrate Methylene-THF, from Recycling of folate
- product DHF, used in Recycling of folate
